Candidate Homo sapiens genes, from OCR of the figure and alias matching: ATP8A2, TP53, TP63, TP73, BBC3, BAX, CHEK2, PMAIP1, CRK, MAPK14, MAPK1, AIMP2, GRAP2, AHSA1, POLDIP2, MAPK11, MAPK12, MAPK13, MAPK8, MAPK9, MAPK10, BCL2, ATM, APAF1, CDKN1A, TCEAL1, NSG1, H3P16

Caption: In response to intrinsic death stimuli originating from the nucleus (chemotherapeutic drugs) or mitochondria (ROS) influence the release of cytochrome c controlled by the proapoptotic Bcl-2 family. DIM is able to stimulate ROS production in mitochondria and downregulates Bcl-2 and IAP protein expression causing caspase cascade activation leading to apoptosis.
Paper: ATTENUATION OF MULTI-TARGETED PROLIFERATION-LINKED SIGNALING BY 3,3′-DIINDOLYLMETHANE (DIM): FROM BENCH TO CLINIC. Sanjeev Banerjee, et al. Mutat Res. ;728(0):47-66. PMC4120774, F5
Pathway figure: ATTENUATION OF MULTI-TARGETED PROLIFERATION-LINKED SIGNALING BY 3,3′-DIINDOLYLMETHANE (DIM): FROM BENCH TO CLINIC
